MNXR125799: Nicotine:(acceptor) 6-oxidoreductase (hydroxylating)

Reaction: AH2 + (S)-6-hydroxynicotine = A + 3-(1-methylpyrrolidin-2-yl)pyridine + H2O
Not balanced or not checked.
Compounds:
- AH2 (MNXM1102421; seedM:cpd11610)
- (S)-6-hydroxynicotine (MNXM1791; chebi:58182), C10H15N2O, charge 1, SMILES C[NH+]1CCC[C@H]1C1=CN=C(O)C=C1
- A (MNXM35; chebi:13193), H4*, charge 0, SMILES [H][*]([H])([H])[H]
- 3-(1-methylpyrrolidin-2-yl)pyridine (MNXM727559; chebi:138000), C10H14N2, charge 0, SMILES CN1CCCC1C1=CN=CC=C1
- H2O (WATER; mnx:WATER), H2O, charge 0, SMILES [H]O[H]
EC numbers: 1.5.99.4 (nicotine 6-hydroxylase)

The same reaction in each source database:
- ModelSEED rxn06265 (Nicotine:(acceptor) 6-oxidoreductase (hydroxylating); R02860): H2O + A + (R,S)-Nicotine = (S)-6-Hydroxynicotine + AH2
